Type: protein
Organism: Homo sapiens

Targets:
1. [this protein] down-regulates the activity of CDC42 as a GTPase-activating protein. PMID 32203420
2. [this protein] down-regulates the activity of RHOA as a GTPase-activating protein. PMID 32203420

Regulator: STARD8
Identifier: Q92502
Protein name: StAR-related lipid transfer protein 8